# Butin
KEGG compound C09614
Also called: (-)-Butin; 7,3',4'-Trihydroxyflavanone

Properties:
  Formula: C15H12O5
  Exact mass: 272.0685
  Mol weight: 272.25

Reactions:
  Butein <=> Butin (R07995, EC 5.5.1.6)
  Butin + 2-Oxoglutarate + Oxygen <=> Fustin + Succinate + CO2 (R07997, EC 1.14.11.9)
  Liquiritigenin + [Reduced NADPH---hemoprotein reductase] + Oxygen <=> Butin + [Oxidized NADPH---hemoprotein reductase] + H2O (R08002, EC 1.14.14.82)

Pathways:
  Flavonoid biosynthesis (map00941)

Classification:
  Lipids > PK  Polyketides > PK12 Flavonoids > PK1214 Flavanones

Cross-references:
  CAS: 492-14-8
  PubChem: 11805
  LIPIDMAPS: LMPK12140075
  KNApSAcK: C00000945
  NIKKAJI: J19.368B
